Ortholog: small acid-soluble spore protein E
KEGG ortholog K06422
Symbol: sspE

## Genes in model organisms
* Bacillus subtilis subsp. subtilis 168: sspE
